Pathway figure: MHtt aggregation, generation of ER stress and the consequent UPR protective and later pro-apoptotic responses
Paper: Protein Misfolding and ER Stress in Huntington's Disease. Talya Shacham, et al. Front Mol Biosci. 2019;6:20. PMC6456712, Figure 1
Automatic matches of the figure's words to Homo sapiens gene names (unchecked): ATF6, KEAP1, EIF2A, ATF4

Caption: Model of mHtt aggregation, generation of ER stress and the consequent UPR protective and later pro-apoptotic responses. A misfolded mHtt monomer, with the aggregation prone polyQ domain indicated (beta sheets in green) is cleaved and associates with other monomers to form toxic oligomers, which among other effects cause sequestration and depletion of ERAD factors such as p97, inhibiting ERAD. mHtt oligomers can associate into larger aggregate fibrils with dry steric zipper structure that shield the toxicity of mHtt. However, the transient presence of toxic mHtt oligomers, inhibiting ERAD, causes accumulation of unfolded secretory proteins and ER stress, activating the UPR sensors IRE1, PERK, and ATF6, starting an initial protective or adaptive phase of the UPR. This includes upregulation and translocation to the nucleus of transcription factors, XBP1s, ATF4, NRF2, ATF6, which induce expression of chaperones, ERAD machinery, anti-oxidative response components. Concurrently, eIF2α phosphorylation by PERK causes transient arrest in translation, reducing the ER load. If the ER stress remains unresolved, the pro-apoptotic stage of the UPR is initiated, causing upregulation of ASK1-P and CHOP and Ca2+ exit from the ER, inducing the intrinsic apoptotic pathway with the mitochondrial release of cytochrome C. Sigma-1 receptor is upregulated and modulates Ca2+ release, with a protective effect. Cytotoxic pathways are indicated in red and cell protective ones in green. The numbers indicate possible points of therapeutic intervention, with activation (1) or inhibition (2) of PERK, inhibition of the downstream effects of eIF2α-P (3), inhibition of eIF2α-P dephosphorylation (4), and Sigma-1 receptor activation (5).
